One subsystem of OptFlux repository model iTT548, a genome-scale metabolic model of an organism that the file does not name: 10 reactions and 34 genes.

- Nicotinamide adenine dinucleotide (NAD) + Reduced nicotinamide adenine dinucleotide phosphate (NADPH) => Nicotinamide adenine dinucleotide (NADH) + Nicotinamide adenine dinucleotide phosphate (NADP) in the cytoplasm. NADPH:NAD+ oxidoreductase (EC 1.6.1.1, 1.6.1.2), encoded by TTC1778 and (TTC1779 or TTC1780).
- Succinate + Ubiquinone => Fumarate + Ubiquinol in the cytoplasm. succinate dehydrogenase membrane anchor subunit (EC 1.3.5.1), encoded by TTC1092.
- 4 Hydron [cytoplasm] + Nicotinamide adenine dinucleotide (NADH) [cytoplasm] + Ubiquinone [cytoplasm] => Nicotinamide adenine dinucleotide (NAD) [cytoplasm] + Ubiquinol [cytoplasm] + 3 Hydron [extracellular]. NADH:ubiquinone oxidoreductase (EC 1.6.5.3), encoded by TTC1907 and TTC1908 and TTC1909 and TTC1910 and TTC1911 and TTC1912 and TTC1913 and TTC1914 and TTC1915 and TTC1916 and TTC1917 and TTC1918 and TTC1919 and TTC1920 and TT_P0054.
- Adenosine 5'-diphosphate (ADP) [cytoplasm] + Orthophosphate [cytoplasm] + 4 Hydron [extracellular] <=> Adenosine 5'-triphosphate (ATP) [cytoplasm] + H2O [cytoplasm] + 3 Hydron [cytoplasm]. ATP synthase (EC 3.6.3.14), encoded by TTC0905 and TTC0906 and TTC0907 and TTC0908 and TTC0909 and TTC0910 and TTC0911 and TTC0912.
- Hydron + Reduced nicotinamide adenine dinucleotide phosphate (NADPH) + Oxidized thioredoxin => Nicotinamide adenine dinucleotide phosphate (NADP) + Reduced thioredoxin in the cytoplasm. NADPH:oxidized-thioredoxin oxidoreductase (EC 1.8.1.9), encoded by TTC0096 or TTC0853 or TTC1555.
- 6 Hydron [cytoplasm] + Oxygen [cytoplasm] + 4 Ferrocytochrome c [cytoplasm] => 2 H2O [cytoplasm] + 6 Hydron [extracellular] + 4 Ferricytochrome c [cytoplasm]. cytochrome c oxidase (EC 1.9.3.1), encoded by TTC0769 and TTC0770 and TTC1671 and TTC1672.
- Ubiquinol + 2 Ferricytochrome c <=> Ubiquinone + 2 Ferrocytochrome c in the cytoplasm. Ubiquinol:ferricytochrome-c oxidoreductase (EC 1.10.2.2), no gene assigned.
- Hydron + Reduced nicotinamide adenine dinucleotide phosphate (NADPH) + Ubiquinone => Nicotinamide adenine dinucleotide phosphate (NADP) + Ubiquinol in the cytoplasm. NADPH quinone reductase (EC 1.6.5.10), no gene assigned.
- Hydron + Reduced nicotinamide adenine dinucleotide phosphate (NADPH) + Menaquinone => Nicotinamide adenine dinucleotide phosphate (NADP) + Menaquinol in the cytoplasm. NADPH quinone reductase (EC 1.6.5.10), no gene assigned.
- Hydron + Nicotinamide adenine dinucleotide (NADH) + Menaquinone => Nicotinamide adenine dinucleotide (NAD) + Menaquinol in the cytoplasm. NADH:ubiquinone oxidoreductase I (EC 1.6.5.-), no gene assigned.

Subsystem: Oxidative Phosphorylation